RAB1B: pathway-derived functional interactions
Reactome functional interaction network. Organism: Homo sapiens.

- RAB1B is functionally linked, without direction, to [same complex, shared input] ACTR10, ACTR1A, ANK1, ANK2, ANK3, ARCN1, ARF4, ARFGAP1, ARFGAP2, ARFGAP3, BET1, BET1L, BNIP1, CAPZA1, CAPZA2, CAPZA3, CAPZB, CD55, CD59, CENPE, CHM, CHML, COG1, COG2, COG3, COG4, COG5, COG6, COG7, COG8, COPA, COPB1, COPB2, COPE, COPG1, COPG2, COPZ1, COPZ2, DCTN1, DCTN2, DCTN3, DCTN4, DCTN5, DCTN6, DYNC1H1, DYNC1I1, DYNC1I2, DYNC1LI1, DYNC1LI2, DYNLL1, DYNLL2, FOLR1, GBF1, GOLGA2, GOLGB1, GORASP1, GOSR1, GOSR2, INS, KDELR1, KDELR2, KDELR3, KIF11, KIF15, KIF18A, KIF22, KIF23, KIF26A, KIF2A, KIF2B, KIF2C, KIF3A, KIF3B, KIF3C, KIF4A, KIF4B, KIF5A, KIFAP3, KLC1, KLC2, NBAS, RABGGTA, RABGGTB, RACGAP1, RINT1, SEC22B, SPTA1, SPTAN1, SPTB, SPTBN1, SPTBN2, SPTBN4, SPTBN5, STX18, STX5, SURF4, TBC1D20, TMED10, TMED2, TMED3, TMED7, TMED9, TMEM115, USE1, USO1, YKT6, ZW10.